# IL27+IL12A
Organism: Homo sapiens

Receptors in cell-cell communication lists:
1. IL27RA+IL12RB2: listed by ICELLNET v2; Cytokine: type 1; PMID 24743305